Pearce2021 - Fibrin Polymerization (BioModels BIOMD0000001054)

Organism: Homo sapiens
Publication: PMID 33751272
Annotated as: GO:0051258, GO:0042060

Here is an ode model for in vitro fibrin matrix polymerization reproducing interactions among fibrinogen, fibrin and other proteins involved in the homeostatic phase of wound healing.

Compartments: Endothelium (size 1) BTO:0000393

Species
- Fbna: initial 0; UniProt Q9UE34
- FM: initial 0.15; CHEBI:5054; NCIT:C45805
- Thb: initial 1; CHEBI:9574
- Fbni: initial 2.5; UniProt Q9UE34
- C0: initial 0; UniProt Q9UE34; CHEBI:9574; CHEBI:64297; GO:0005577
- C1: initial 0; UniProt Q9UE34; CHEBI:9574; CHEBI:64297; GO:0005577
- C2: initial 0; UniProt Q9UE34; CHEBI:9574; CHEBI:64297; GO:0005577

Reactions
1. 1: Fbna + Thb => C1
   rate = Endothelium * k1 * Fbna * Thb
2. 2: C1 => Fbna + Thb
   rate = Endothelium * k1_0 * C1
3. 3: C1 + Fbna => C2
   rate = Endothelium * k3 * C1 * Fbna
4. 4: C2 => C1 + Fbna
   rate = Endothelium * k3_0 * C2
5. 5: C0 => Thb + Fbna
   rate = Endothelium * k * C0
6. 6: C1 => FM + Thb
   rate = Endothelium * k2 * C1
7. 7: FM + Thb => C1
   rate = Endothelium * k2_0 * FM * Thb
8. 8: C2 => C1 + FM
   rate = Endothelium * k4 * C2
9. 9: FM + C1 => C2
   rate = Endothelium * k4_0 * FM * C1
10. 10: Thb + Fbni => C0
   rate = Endothelium * k_0 * Thb * Fbni
11. 11: C0 => Thb + Fbni
   rate = Endothelium * k_1 * C0

Parameters
k = 1931; k_0 (k+) = 0.031; k_1 (k-) = 366; k1 (k1+) = 0.49; k1_0 (k1-) = 250; k2 (k2+) = 298; k2_0 (k2-) = 0.26; k3 (k3+) = 2.66; k3_0 (k3-) = 26.9; k4 (k4+) = 15.5; k4_0 (k4-) = 375